Influenza A Virus (IAV) budding leads to Influenza A Virus (IAV) shedding and transmission
Key event relationship 3055, AOP-Wiki
Upstream event: Influenza A Virus (IAV) budding
Downstream event: Influenza A Virus (IAV) shedding and transmission

Part of:
- Binding of Influenza A Virus (IAV) to Sialic Acid Glycan Receptor leads to viral infection proliferation (AOP 506)